# 7-Cyano-7-deazaadenosine-5'-monophosphate
KEGG compound C23252

[Properties]
* Formula: C12H14N5O7P
* Exact mass: 371.0631
* Mol weight: 371.24

[Pathways]
* Biosynthesis of various antibiotics (map00998)

[Cross-references]
* PubChem: 533483040
